Pathway figure: Chronic Inflammation in Non-Healing Skin Wounds and Promising Natural Bioactive Compounds Treatment
Paper: Chronic Inflammation in Non-Healing Skin Wounds and Promising Natural Bioactive Compounds Treatment. Priscila Schilrreff, et al. Int J Mol Sci. 2022 May;23(9):4928. PMC9104327, F3
Possible Homo sapiens genes, matched automatically to the figure's text: PDGFA, PDGFB, PDGFC, PDGFD, ERVK-8, ERVK-10, ERVK-9, ERVK-21, ERVK-18, ERVK-25, ERVK-24, ERVK-19, SPINK5, SPACA9, SPG21, CD8A, CD8B, CXCL10, CXCL11, CXCL12, CXCL13, CXCL14, CXCL9, PF4, CXCL1, CXCL2, CXCL3, CXCL5, CXCL6, CXCL8, PPBP, ANGPT1, ANGPT2, ANGPT4, AREG, BDNF, CSF1, EFNA1, EFNA2, EFNA3, EFNA4, EFNA5, EGF, EREG, FGF1, FGF10, FGF16, FGF17, FGF18, FGF19, FGF2, FGF20, FGF21, FGF22, FGF23, FGF3, FGF4, FGF5, FGF6, FGF7, FGF8, FGF9, FLT3LG, HGF, IGF1, IGF2, INS, KITLG, NGF, NTF3, NTF4, PGF, TGFA, VEGFA, VEGFB, VEGFC, VEGFD, NELFCD

Caption: Schematic representation of the main players of innate and adaptative immunity in response to chronic wounds. Upon tissue injury, tissue-resident immune cells, including macrophages, sense tissue damage and trigger the mobilization of other immune cells. Damage-associated molecular patterns (PAMPs) and pathogen-associated molecular patterns (DAMPs) activate resident immune cells, such as mast cells, Langerhans cells, T cells, and macrophages, by binding pattern recognition receptors to elicit downstream inflammatory pathways. Platelet-derived growth factors (PDGFs), released by platelets and leukocytes, play an important role in initiating the chemotaxis of neutrophils and monocytes. Monocytes migrate into the wound and mature into macrophages. Neutrophils and activated macrophages secrete reactive oxygen species (ROS), antimicrobial peptides, proteases, and pro-inflammatory cytokines to amplify the inflammation and to help eliminate pathogens. However, the prolonged presence of pro-inflammatory macrophages (M1) in the wound environment and the overexpression of inflammatory mediators lead to the failure of the reparative (M2) phenotype polarization. In addition, adaptive immune cells, such as cytotoxic T cells (CD8+ cells), mast cells, T helper (Th) cells, and B cells, were shown to participate in the process. Arrows indicate pathway induction and numbers indicate the corresponding healing phases ((1) homeostasis, (2) inflammation, (3) proliferation). NETs, neutrophil extracellular traps; IFN-γ, interferon gamma; ILC, innate lymphoid cells; NK, natural killer cells.
